Thiosemicarbazones
Homo sapiens, Comparative Toxicogenomics Database, MeSH D013882

Thiosemicarbazones analog affects the activity of protein:
- CASP3 (PMID 24946146)

Thiosemicarbazones analog results in decreased activity of protein:
- TOP2A (PMID 26982206)

Interactions in context:
- [Thiosemicarbazones binds to Copper] which results in increased expression of ABL1 protein (PMID 20931265)
- Thiosemicarbazones inhibits the reaction [methamidophos results in decreased activity of ACHE protein] (PMID 22542756)
- [Copper binds to Thiosemicarbazones analog] results in decreased abundance of [APP protein modified form binds to APP protein modified form] (PMID 19122148)
- Thiosemicarbazones inhibits the reaction [methamidophos results in decreased activity of BCHE protein] (PMID 22542756)
- [Thiosemicarbazones binds to Copper] which results in increased expression of BMX protein (PMID 20931265)
- [Thiosemicarbazones binds to Copper] which results in decreased activity of CASP3 protein (PMID 20931265)
- [Thiosemicarbazones binds to Copper] which results in decreased expression of CASP6 protein (PMID 20931265)
- [Thiosemicarbazones binds to Copper] which results in decreased activity of CASP8 protein (PMID 20931265)
- [Thiosemicarbazones binds to Copper] which results in increased expression of CASP9 protein (PMID 20931265)
- [Thiosemicarbazones binds to Copper] which results in increased expression of CCL2 protein (PMID 20931265)
- [Thiosemicarbazones binds to Copper] which results in decreased expression of CCND1 protein (PMID 20931265)
- [Thiosemicarbazones binds to Copper] which results in decreased expression of CCND2 protein (PMID 20931265)
- [Thiosemicarbazones binds to Copper] which results in decreased expression of CCND3 protein (PMID 20931265)
- [Thiosemicarbazones binds to Copper] which results in increased expression of CCNDBP1 protein (PMID 20931265)
- [Thiosemicarbazones binds to Copper] which results in decreased expression of CCNE1 protein (PMID 20931265)
- [Thiosemicarbazones binds to Copper] which results in increased expression of CDC37 protein (PMID 20931265)
- [Thiosemicarbazones binds to Copper] which results in decreased expression of CDK7 protein (PMID 20931265)
- [Thiosemicarbazones binds to Copper] which results in increased expression of CDKN1C protein (PMID 20931265)
- [Thiosemicarbazones binds to Copper] which results in increased expression of CHAF1A protein (PMID 20931265)
- [Thiosemicarbazones binds to Copper] which results in increased phosphorylation of CHEK2 protein (PMID 20931265)
- [Thiosemicarbazones binds to Copper] which results in increased expression of CSE1L protein (PMID 20931265)
- [Thiosemicarbazones binds to Copper] which results in increased expression of CYCS protein (PMID 20931265)
- [Thiosemicarbazones binds to Copper] which results in increased phosphorylation of EGFR protein (PMID 20931265)
- [Thiosemicarbazones binds to Copper] which results in decreased expression of EPHX1 protein (PMID 20931265)
- [Thiosemicarbazones binds to Copper] which results in increased expression of FASN protein (PMID 20931265)
- [Thiosemicarbazones binds to Copper] which results in increased expression of FUS protein (PMID 20931265)
- [Thiosemicarbazones binds to Copper] which results in increased expression of GLUL protein (PMID 20931265)
- [Copper binds to Thiosemicarbazones analog] which results in decreased activity of GSK3B protein (PMID 19122148)
- [Thiosemicarbazones binds to Copper] which results in increased expression of GSK3B protein (PMID 20931265)
- [Thiosemicarbazones binds to Copper] which results in increased expression of HSPD1 protein (PMID 20931265)
- [Thiosemicarbazones binds to Copper] which results in decreased expression of IGF1R protein (PMID 20931265)
- [Thiosemicarbazones binds to Copper] which results in decreased phosphorylation of IGF1R protein (PMID 20931265)
- [Thiosemicarbazones binds to Copper] which results in increased expression of IL5 protein (PMID 20931265)
- [Thiosemicarbazones binds to Copper] which results in increased expression of KCNH6 protein (PMID 20931265)
- [Thiosemicarbazones binds to Copper] which results in increased expression of LAMB3 protein (PMID 20931265)
- [Thiosemicarbazones binds to Copper] which results in decreased expression of LAMP1 protein (PMID 20931265)
- [Thiosemicarbazones binds to Copper] which results in increased phosphorylation of MAPK1 protein (PMID 20931265)
- [Thiosemicarbazones binds to Copper] which results in increased phosphorylation of MAPK3 protein (PMID 20931265)
- [Thiosemicarbazones binds to Copper] which results in increased expression of MAPRE3 protein (PMID 20931265)
- [Copper binds to Thiosemicarbazones analog] which results in decreased phosphorylation of MAPT protein (PMID 19122148)
- [Thiosemicarbazones binds to Copper] which results in increased expression of MRE11 protein (PMID 20931265)
- [Thiosemicarbazones binds to Copper] which results in increased expression of NHERF1 protein (PMID 20931265)
- [Thiosemicarbazones binds to Copper] which results in increased expression of NUMA1 protein (PMID 20931265)
- [Thiosemicarbazones binds to Copper] which results in increased expression of PDE5A protein (PMID 20931265)
- [Thiosemicarbazones binds to Copper] which results in decreased expression of PRKCA protein (PMID 20931265)
- [Thiosemicarbazones binds to Copper] which results in increased expression of RAB4A protein (PMID 20931265)
- [Thiosemicarbazones binds to Copper] which results in decreased expression of RAD50 protein (PMID 20931265)
- [Thiosemicarbazones binds to Copper] which results in increased expression of RAF1 protein (PMID 20931265)
- [Thiosemicarbazones binds to Copper] which results in increased expression of SATB1 protein (PMID 20931265)
- [Thiosemicarbazones binds to Copper] which results in increased expression of SH2B1 protein (PMID 20931265)
- [Thiosemicarbazones binds to Copper] which results in increased expression of SLC9A1 protein (PMID 20931265)
- [Thiosemicarbazones binds to Copper] which results in increased expression of SMARCA2 protein (PMID 20931265)
- [Thiosemicarbazones binds to Copper] which results in increased expression of SRPK1 protein (PMID 20931265)
- [Thiosemicarbazones binds to Copper] which results in increased expression of SRSF2 protein (PMID 20931265)
- [Thiosemicarbazones binds to Copper] which results in increased expression of STAT3 protein (PMID 20931265)
- [Thiosemicarbazones binds to Copper] which results in increased expression of SYP protein (PMID 20931265)
- [Thiosemicarbazones binds to Copper] which results in increased expression of TFDP1 protein (PMID 20931265)
- [Thiosemicarbazones binds to Copper] which results in decreased expression of THRSP protein (PMID 20931265)
- [Thiosemicarbazones binds to Copper] which results in increased expression of TNIK protein (PMID 20931265)
- [Thiosemicarbazones binds to Copper] which results in increased expression of TOP1 protein (PMID 20931265)
- Thiosemicarbazones analog inhibits the reaction [TOP2A protein results in increased hydrolysis of Adenosine Triphosphate] (PMID 26982206)
- [Thiosemicarbazones binds to Copper] which results in decreased activity of TP53 protein (PMID 20931265)
- [Thiosemicarbazones binds to Copper] which results in increased expression of TSNAX protein (PMID 20931265)
- [Thiosemicarbazones binds to Copper] which results in decreased expression of UBE2I protein (PMID 20931265)
- [Thiosemicarbazones binds to Copper] which results in increased expression of WASF1 protein (PMID 20931265)
- [Thiosemicarbazones binds to Copper] which results in increased expression of ZFP423 protein (PMID 20931265)

Effects on cell and tissue processes:
- Thiosemicarbazones analog results in increased apoptotic process, in Lung, Cell Line, Tumor (PMID 24946146)
- Thiosemicarbazones analog results in decreased cell migration, in Lung, Cell Line, Tumor (PMID 24946146)
- Thiosemicarbazones analog results in decreased cell population proliferation, in Lung, Cell Line, Tumor (PMID 24946146)
- Thiosemicarbazones results in decreased cell population proliferation, in Ovary, Cell Line, Tumor (PMID 23829568)
- Thiosemicarbazones analog affects cellular response to DNA damage stimulus, in Lung, Cell Line, Tumor (PMID 24946146)
- Thiosemicarbazones results in decreased copper ion transport, in Human Umbilical Vein Endothelial Cells (PMID 21750178)
- Thiosemicarbazones results in decreased copper ion transport, in MCF-7 Cells (PMID 21750178)
- Thiosemicarbazones results in decreased copper ion transport, in Brain, Cell Line, Tumor (PMID 21750178)
- Thiosemicarbazones results in increased iron ion export across plasma membrane, in Human Umbilical Vein Endothelial Cells (PMID 21750178)
- Thiosemicarbazones results in increased iron ion export across plasma membrane, in MCF-7 Cells (PMID 21750178)
- Thiosemicarbazones results in increased iron ion export across plasma membrane, in Brain, Cell Line, Tumor (PMID 21750178)
- Thiosemicarbazones results in increased positive regulation of apoptotic process, in Lymphoid Progenitor Cells, Precursor Cells, T-Lymphoid, Cell Line, Tumor (PMID 35934135)
- Thiosemicarbazones results in increased positive regulation of autophagy, in Lymphoid Progenitor Cells, Precursor Cells, T-Lymphoid, Cell Line, Tumor (PMID 35934135)
- Thiosemicarbazones analog inhibits the reaction [TOP2A protein results in increased positive regulation of DNA topoisomerase (ATP-hydrolyzing) activity] (PMID 26982206)
- Thiosemicarbazones analog affects regulation of mitochondrial membrane potential, in Lung, Cell Line, Tumor (PMID 24946146)
